Glycolysis in Rhizorhabdus wittichii (strain DSM 6014 / CCUG 31198 / JCM 15750 / NBRC 105917 / EY 4224 / RW1) (Sphingomonas wittichii)

Class: Carbohydrate degradation

Sub-pathway: D-glyceraldehyde 3-phosphate and glycerone phosphate from D-glucose
Step 2 of 4: Glucose-6-phosphate isomerase, gene pgi (Swit_2723), UniProt A5V9W3, EC 5.3.1.9
  alpha-D-glucose 6-phosphate = beta-D-fructose 6-phosphate [RHEA:11816]
  Location: Cytoplasm
  Function: Catalyzes the reversible isomerization of glucose-6-phosphate to fructose-6-phosphate.
  Evidence for the pathway: by sequence model

Sub-pathway: pyruvate from D-glyceraldehyde 3-phosphate
Step 2 of 5: Phosphoglycerate kinase, gene pgk (Swit_2604), UniProt A5V9J6, EC 2.7.2.3
  (2R)-3-phosphoglycerate + ATP = (2R)-3-phospho-glyceroyl phosphate + ADP [RHEA:14801]
  Location: Cytoplasm
  Evidence for the pathway: by sequence model
Step 3 of 5: 2,3-bisphosphoglycerate-dependent phosphoglycerate mutase, gene gpmA (Swit_3133), UniProt A5VB15, EC 5.4.2.11
  (2R)-2-phosphoglycerate = (2R)-3-phosphoglycerate [RHEA:15901]
  Function: Catalyzes the interconversion of 2-phosphoglycerate and 3-phosphoglycerate.
  Evidence for the pathway: by sequence model
Step 4 of 5: Enolase, gene eno (Swit_0446), UniProt A5V3E8, EC 4.2.1.11
  (2R)-2-phosphoglycerate = phosphoenolpyruvate + H2O [RHEA:10164]
  Cofactors: Mg(2+)
  Location: Cytoplasm. Secreted. Cell surface
  Function: Catalyzes the reversible conversion of 2-phosphoglycerate (2-PG) into phosphoenolpyruvate (PEP). It is essential for the degradation of carbohydrates via glycolysis.
  Evidence for the pathway: by sequence model
